nucleotide-excision repair (GO:0006289) (global genome)
GO-CAM causal activity model. Organism: Schizosaccharomyces pombe.

Steps, upstream to downstream:
1. damaged DNA binding, enabled by atl1 [GO_REF:0000033, PMID 16679453]
   occurs in: nucleus [PMID 16823372]
   part of: global genome nucleotide-excision repair [PMID 22658721]
   is constitutively upstream of step 7 (rhp41 DNA damage sensor activity) [GO_REF:0000033, PMID 16679453]; step 2 (rhp23 DNA damage sensor activity) [GO_REF:0000033, PMID 16679453]; step 6 (rhp42 DNA damage sensor activity) [GO_REF:0000033, PMID 16679453]
2. DNA damage sensor activity, enabled by rhp23
   occurs in: nucleus [PMID 11788722, PMID 16823372]
   part of: nucleotide-excision repair [GO_REF:0000002, PMID 10652237]
   is constitutively upstream of step 7 (rhp41 DNA damage sensor activity) [GO_REF:0000033]; step 6 (rhp42 DNA damage sensor activity) [GO_REF:0000033]
3. DNA translocase activity, enabled by rhp16 [GO_REF:0000051]
   occurs in: nucleus [GO_REF:0000033, PMID 16823372]
   part of: nucleotide-excision repair [GO_REF:0000033, PMID 10446227]
   is constitutively upstream of step 7 (rhp41 DNA damage sensor activity) [GO_REF:0000051]; step 6 (rhp42 DNA damage sensor activity) [GO_REF:0000051]
4. ubiquitin-like ligase-substrate adaptor activity, enabled by rhp7 [GO_REF:0000033]
   occurs in: nucleus [PMID 16823372]
   part of: nucleotide-excision repair [GO_REF:0000033, PMID 10446227]
   provides input for step 5 (rhp16 ubiquitin protein ligase activity) [GO_REF:0000033]
5. ubiquitin protein ligase activity, enabled by rhp16 [GO_REF:0000050]
   occurs in: nucleus [GO_REF:0000033, PMID 16823372]
   part of: nucleotide-excision repair [GO_REF:0000033, PMID 10446227]
   directly positively regulates (+) step 7 (rhp41 DNA damage sensor activity) [GO_REF:0000050]; step 6 (rhp42 DNA damage sensor activity) [GO_REF:0000050]
6. DNA damage sensor activity, enabled by rhp42 [GO_REF:0000033]
   occurs in: nucleus [GO_REF:0000002, GO_REF:0000033]
   part of: nucleotide-excision repair [GO_REF:0000002, GO_REF:0000033, PMID 12807767]
   is constitutively upstream of step 8 (transcription factor TFIIH core complex 5'-3' DNA helicase activity) [GO_REF:0000033]
7. DNA damage sensor activity, enabled by rhp41 [GO_REF:0000033]
   occurs in: nucleus [GO_REF:0000002, GO_REF:0000033, PMID 16823372]
   part of: nucleotide-excision repair [GO_REF:0000002, GO_REF:0000033, PMID 12807767]
   is constitutively upstream of step 8 (transcription factor TFIIH core complex 5'-3' DNA helicase activity) [GO_REF:0000033]
8. 5'-3' DNA helicase activity, enabled by transcription factor TFIIH core complex (made of ptr8, rad15, ssl1, tfb1, tfb2, tfb4, tfb5, tfb6) [GO_REF:0000111]
   occurs in: nucleus [GO_REF:0000111]
   part of: nucleotide-excision repair [GO_REF:0000111]
   is causally upstream of, positive effect (+) step 10 (rhp14 damaged DNA binding)
   is constitutively upstream of step 9 (DNA replication factor A complex single-stranded DNA binding)
9. single-stranded DNA binding, enabled by DNA replication factor A complex (made of ssb1, ssb2, ssb3) [GO_REF:0000111]
   occurs in: nucleus [GO_REF:0000111]
   part of: transcription-coupled nucleotide-excision repair [GO_REF:0000111]
   is constitutively upstream of step 11 (rad13 single-stranded DNA endonuclease activity) [GO_REF:0000111]; step 13 (rad16 3' overhang single-stranded DNA endonuclease activity) [GO_REF:0000111]
10. damaged DNA binding, enabled by rhp14 [GO_REF:0000033]
   occurs in: nucleus [GO_REF:0000024]
   part of: nucleotide-excision repair [GO_REF:0000002, GO_REF:0000117, PMID 11408483]
   is constitutively upstream of step 11 (rad13 single-stranded DNA endonuclease activity) [GO_REF:0000033]; step 13 (rad16 3' overhang single-stranded DNA endonuclease activity) [GO_REF:0000033]
11. single-stranded DNA endonuclease activity, enabled by rad13 [GO_REF:0000024, GO_REF:0000033]
   occurs in: nucleus [GO_REF:0000002, PMID 16823372]
   part of: nucleotide-excision repair involved in interstrand cross-link repair [PMID 22064477, PMID 24192486]
   is constitutively upstream of step 17 (delta DNA polymerase complex DNA-directed DNA polymerase activity) [GO_REF:0000024, GO_REF:0000033]; step 16 (cdc20 DNA-directed DNA polymerase activity) [GO_REF:0000024, GO_REF:0000033]
12. damaged DNA binding, enabled by swi10 [GO_REF:0000002, GO_REF:0000033]
   occurs in: nucleus [GO_REF:0000002]
   part of: nucleotide-excision repair [GO_REF:0000033]
   is constitutively upstream of step 13 (rad16 3' overhang single-stranded DNA endonuclease activity) [GO_REF:0000002, GO_REF:0000033]
13. 3' overhang single-stranded DNA endonuclease activity, enabled by rad16 [PMID 25203555]
   occurs in: nucleus [PMID 16823372]
   part of: nucleotide-excision repair [PMID 8709952]
   is constitutively upstream of step 17 (delta DNA polymerase complex DNA-directed DNA polymerase activity) [PMID 25203555]; step 16 (cdc20 DNA-directed DNA polymerase activity) [PMID 25203555]
14. DNA clamp loader activity, enabled by DNA replication factor C complex (made of elg1, rfc1, rfc2, rfc3, rfc4, rfc5) [GO_REF:0000111]
   occurs in: nucleus [GO_REF:0000111]
   part of: nucleotide-excision repair, DNA gap filling [GO_REF:0000111G]
   is constitutively upstream of step 15 (pcn1 DNA polymerase processivity factor activity) [GO_REF:0000111]
15. DNA polymerase processivity factor activity, enabled by pcn1 [GO_REF:0000002, PMID 8663159]
   occurs in: nucleus [GO_REF:0000024, PMID 16823372, PMID 8663159]
   part of: nucleotide-excision repair, DNA gap filling [GO_REF:0000111]
   is constitutively upstream of step 17 (delta DNA polymerase complex DNA-directed DNA polymerase activity) [GO_REF:0000002, PMID 8663159]; step 16 (cdc20 DNA-directed DNA polymerase activity) [GO_REF:0000002, PMID 8663159]
16. DNA-directed DNA polymerase activity, enabled by cdc20 [GO_REF:0000033, PMID 25664722, PMID 9605404]
   occurs in: nucleus [GO_REF:0000002]
   part of: nucleotide-excision repair, DNA gap filling [GO_REF:0000033]
   is constitutively upstream of step 18 (cdc17 DNA ligase (ATP) activity) [GO_REF:0000033, PMID 25664722, PMID 9605404]
17. DNA-directed DNA polymerase activity, enabled by delta DNA polymerase complex (made of cdc27, cdc6, cdm1) [GO:0043625]
   occurs in: nucleus [GO_REF:0000111]
   part of: nucleotide-excision repair, DNA gap filling [GO_REF:0000111]
   is constitutively upstream of step 18 (cdc17 DNA ligase (ATP) activity)
18. DNA ligase (ATP) activity, enabled by cdc17 [PMID 6347688]
   occurs in: nucleus [GO_REF:0000033, PMID 14752051, PMID 16823372]
   part of: nucleotide-excision repair [GO_REF:0000024]

Gene products: atl1, cdc17, cdc20, cdc27, cdc6, cdm1, elg1, pcn1, ptr8, rad13, rad15, rad16, rfc1, rfc2, rfc3, rfc4, rfc5, rhp14, rhp16, rhp23, rhp41, rhp42, rhp7, ssb1, ssb2, ssb3, ssl1, swi10, tfb1, tfb2, tfb4, tfb5, tfb6